Ortholog: Duinviridae RNA-directed RNA polymerase
KEGG ortholog K26640
Symbol: RdRp
